MNXR203231: reaction in the MetaNetX namespace

Reaction: (R)-styrene glycol (MNXM1132188) = (R)-styrene oxide (MNXM31681) + H2O (WATER)
Mass and charge balanced.
Compounds:
- (R)-styrene glycol (MNXM1132188; chebi:231713), C8H10O2, charge 0, SMILES OC[C@H](O)C1=CC=CC=C1
- (R)-styrene oxide (MNXM31681; chebi:45389), C8H8O, charge 0, SMILES C1=CC=C([C@@H]2CO2)C=C1
- H2O (WATER; mnx:WATER), H2O, charge 0, SMILES [H]O[H]

The same reaction in each source database:
- Rhea 80791: (R)-styrene oxide + H2O = (R)-styrene glycol
